Caption: Model of the DFA process based on the finding of TG storage in CLDs within enterocytes. Dietary TG is hydrolyzed in the small intestine lumen by pancreatic lipase to FFA and MG. These products are taken up by the enterocyte where they are rapidly resynthesized in ER (steps 1 and 2) to form TG. Within the ER, the TG is packaged in the core of CMs where it is secreted via the Golgi complex into lymphatics (steps 3 and 6). Alternatively, TG synthesized in the ER may be stored in CLDs (step 4). TG stored in CLDs may be hydrolyzed by a lipase, such as pancreatic TG lipase or TG hydrolase. The hydrolyzed products of TG from CLDs may be transported back to the ER (step 5) and reenter the secretory pathway (steps 3 and 6) or excreted via the portal vein (step 7). Alternatively, hydrolyzed products may be catabolized within the enterocyte or used for other complex lipid synthesis, such as cholesterol esters or phospholipids (data not shown). DG, diacylglycerol; PL, pancreatic lipase.
Paper: A dynamic, cytoplasmic triacylglycerol pool in enterocytes revealed by ex vivo and in vivo coherent anti-Stokes Raman scattering imaging. Jiabin Zhu, et al. J Lipid Res. 2009 Jun;50(6):1080-1089. PMC2681390, F6
Pathway figure: Model of the DFA process based on the finding of TG storage in CLDs within enterocytes
